Organism: Homo sapiens

Receptors in cell-cell communication lists:
PTGDR2 (Prostaglandin D2 receptor 2): listed by Baccin 2019 (via LIANA), CellTalkDB, EMBRACE (via LIANA), LIANA consensus, LRdb, NicheNet v1, NicheNet v2, OmniPath ligrecextra, Pavlicev 2017, Ramilowski 2015, connectomeDB2020, iTALK; plasma membrane ligand; literature supported; stimulation; PMID 11208866
CAV1 (Caveolin-1): listed by CellTalkDB, EMBRACE (via LIANA), LIANA consensus, LRdb, OmniPath ligrecextra, Ramilowski 2015, connectomeDB2020, iTALK; plasma membrane ligand; literature supported; PMID 11432874, 19960513, 24089527, 16189514
ALOX5 (Polyunsaturated fatty acid 5-lipoxygenase): listed by CellTalkDB, LIANA consensus, LRdb, OmniPath ligrecextra, iTALK; PMID 32196115
PTGFR (Prostaglandin F2-alpha receptor): listed by HPMR (via LIANA), Pavlicev 2017
EGFR (Epidermal growth factor receptor): listed by NicheNet v1; predicted
ERBB2 (Receptor tyrosine-protein kinase erbB-2): listed by NicheNet v1; predicted
FPR2 (N-formyl peptide receptor 2): listed by Pavlicev 2017
MTNR1B (Melatonin receptor type 1B): listed by NicheNet v1; predicted
PTGDR (Prostaglandin D2 receptor): listed by Pavlicev 2017
PTGER1 (Prostaglandin E2 receptor EP1 subtype): listed by Pavlicev 2017
PTGER2 (Prostaglandin E2 receptor EP2 subtype): listed by Pavlicev 2017
PTGER3 (Prostaglandin E2 receptor EP3 subtype): listed by Pavlicev 2017
PTGER4 (Prostaglandin E2 receptor EP4 subtype): listed by Pavlicev 2017
PTGIR (Prostacyclin receptor): listed by Pavlicev 2017
TBXA2R (Thromboxane A2 receptor): listed by Pavlicev 2017

Ligand: PTGS2
Protein name: Prostaglandin G/H synthase 2